Curated chemical-gene interactions, Comparative Toxicogenomics Database
Organism: Caenorhabditis elegans

Effects on cell and tissue processes:
- [graphene oxide affects neurotransmitter biosynthetic process] which results in decreased abundance of the compound, in Body Regions (PMID 31862286)
- [Valproic Acid affects neurotransmitter biosynthetic process] which results in decreased abundance of the compound, in Body Regions (PMID 31862286)
- [graphene oxide affects tryptophan metabolic process] which results in decreased abundance of the compound, in Body Regions (PMID 31862286)
- [Valproic Acid affects tryptophan metabolic process] which results in decreased abundance of the compound, in Body Regions (PMID 31862286)

Compound: Tryptophan (MeSH D014364)
